Reaction: Oxidized-Ferroproteins + a ubiquinol = Reduced-Ferroproteins + a ubiquinone
Not balanced or not checked.
Compounds:
- Oxidized-Ferroproteins (MNXM588582; seedM:cpd27743)
- a ubiquinol (MNXM732273; metacycM:Ubiquinols), C14H19O4*, charge 0, SMILES [*]C/C(C)=C/CC1=C(C)C(O)=C(OC)C(OC)=C1O
- Reduced-Ferroproteins (MNXM681092; seedM:cpd28068)
- a ubiquinone (MNXM731778; metacycM:Ubiquinones), C14H17O4*, charge 0, SMILES [*]C/C(C)=C/CC1=C(C)C(=O)C(OC)=C(OC)C1=O

The same reaction in each source database:
- ModelSEED: Oxidized-Ferroproteins + Ubiquinols = 2 H+ + Reduced-Ferroproteins + Ubiquinones

Names: RXN-6883.c; RXN-6883.m
EC numbers: 1.-.-.-
Source identifiers: ModelSEED rxn24208, ModelSEED rxn24209
MetaNetX MNXR176927
